EC 3.4.21.93: proprotein convertase 1

Reaction catalysed:
- Release of protein hormones, neuropeptides and renin from their precursors, generally by hydrolysis of -Lys-Arg-|- bonds
Other names: NEC 1; neuroendocrine convertase 1; PC1; prohormone convertase I
Comments:
- A calcium dependent enzyme, maximally active at about pH 5.5.
- Substrates include pro-opiomelanocortin, prorenin, proenkephalin, prodynorphin, prosomatostatin and proinsulin.
- Unlike prohormone convertase 2, does not cleave proluteinizing-hormone-releasing hormone.
- Usually processing of prodynorphin occurs at a bond in which P2 is Thr.
- Present in the regulated secretory pathway of neuroendocrine cells, commonly actin co-operatively with prohormone convertase 2.
- Belongs to peptidase family S8.
Class: Hydrolases (EC 3.-.-.-) > Acting on peptide bonds (peptidases) (EC 3.4.-.-) > Serine endopeptidases (EC 3.4.21.-)
Cofactors recorded on its proteins: Ca(2+) (5)

Swiss-Prot proteins (5 in 5 organisms):
- Bos taurus (Bovine): PCSK1 (Q9GLR1)
- Homo sapiens (Human): PCSK1 (P29120)
- Mus cookii (Cook's mouse): Pcsk1 (P63240)
- Mus musculus (Mouse): Pcsk1 (P63239)
- Rattus norvegicus (Rat): Pcsk1 (P28840)
